Pathway: dimethylallyl diphosphate biosynthesis
Organism: Glaesserella parasuis serovar 5 (strain SH0165) (Haemophilus parasuis)

Class: Isoprenoid biosynthesis

Sub-pathway: dimethylallyl diphosphate from (2E)-4-hydroxy-3-methylbutenyl diphosphate
Step 1 of 1: 4-hydroxy-3-methylbut-2-enyl diphosphate reductase, gene ispH (HAPS_1306), UniProt B8F6E6, EC 1.17.7.4
  isopentenyl diphosphate + 2 oxidized [2Fe-2S]-[ferredoxin] + H2O = (2E)-4-hydroxy-3-methylbut-2-enyl diphosphate + 2 reduced [2Fe-2S]-[ferredoxin] + 2 H(+) [RHEA:24488]
  dimethylallyl diphosphate + 2 oxidized [2Fe-2S]-[ferredoxin] + H2O = (2E)-4-hydroxy-3-methylbut-2-enyl diphosphate + 2 reduced [2Fe-2S]-[ferredoxin] + 2 H(+) [RHEA:24825]
  Cofactors: [4Fe-4S] cluster
  Evidence for the pathway: by sequence model
